# Bone marrow
Organism: Homo sapiens
Source: UniProt tissue, tissue

Members (340):
ABCA13, ABCA7, ABCB10, ACBD6, ACKR1, ACP4, ACSL6, ACTR3C, ADAM10, ADAMDEC1, ADAMTS17, ADAMTSL4, ADAP2, ADGRE2, AHSP, AIFM3, ANO5, AOC3, APBB1IP, APOBR, APOL3, APOL4, ARAP1, ARFGEF3, ARHGDIB, ARL6IP1, ARRDC3, ASPN, ASXL1, ATG7, ATP2A3, ATRN, B3GNT8, BAALC, BATF, BCL11A, BCL2A1, BCL2L12, BEST3, BEX1, BIVM, BTN2A1, BTN2A2, BUB1, C17orf99, CACNA1G, CALML6, CAMP, CARD16, CARD8
CCDC68, CCL14, CCL15, CCL18, CCL21, CCN2, CCN3, CCRL2, CD163L1, CD200R1, CD5L, CEACAM19, CEACAM8, CENPU, CEP55, CHD9, CHST11, CHST15, CHST2, CLC, CLCF1, CLEC11A, CLEC12A, CLEC2A, CLEC4A, CLEC4D, CLEC6A, CLEC7A, CLECL1P, CMKLR1, CNIH1, COL21A1, CORO1A, CRLF1, CSF1R, CXCL16, CYP2A13, CYTIP, DCLRE1C, DCSTAMP, DEFA4, DEFB103B, DENND4A, DHRS9, DLGAP5, DNAJC6, DOK2, DSG2, DTL, DUSP23
DYRK3, EAF2, EHMT2, EIF4H, EMILIN2, ERCC6L2, ERMAP, ERV3-1, ERVFRD-1, ERVS71-1, ERVW-1, ESR2, ESRRG, EVI2B, EXO1, FAM110A, FAM163A, FCRL2, FCRL3, FCRL5, FCRL6, FERMT1, FGFR1OP2, FLG, FLG2, FLNB, FLNC, FLT3, FLVCR2, FOLR3, FPR2, GABBR1, GALNT12, GALNT14, GALNT15, GALNT6, GCA, GFI1B, GIMAP8, GLCCI1, GLIPR1L2, GMEB2, GNRH2, GPR84, GRN, HASPIN, HEMGN, HJURP, HLX, HMBOX1
HPGDS, HPSE, HRH4, HSD17B13, HYAL3, IBTK, IFIT3, IGF2BP2, IGSF6, IKZF1, IL18RAP, IL22RA2, IL31, IL31RA, IL36B, IL37, INMT, INPP5D, KEL, KIF4A, KLF15, KLK14, KLRF1, KMT2B, KNL1, KRBOX4, L2HGDH, LBR, LCN2, LECT2, LEMD2, LILRA5, LPXN, LRRC25, LRRC3, LRRC8A, LYST, MALT1, MAP4K1, MGST2, MIA3, MKRN2, MLLT3, MLNR, MMACHC, MOB1A, MOB1B, MSRA, MSRB2, MST1R
MTMR11, MTMR4, MUC15, MYOT, NAA15, NAMPT, NEURL1, NFE4, NFIL3, NINJ2, NLRC4, NLRP2B, NOTCH4, NRROS, NT5C3A, NUP214, NUPR1, ODF2L, OLFM4, OLR1, OSBPL3, P2RY13, PACRG, PAPPA, PARVG, PCM1, PGAP6, PGLYRP1, PKNOX1, PLAC8, PLD6, PLVAP, POFUT2, PRAM1, PRG2, PRG3, PROM1, PRSS57, PTP4A1, PTPN22, PYHIN1, RAB28, RAB32, RAB6C, RAP2C, RCSD1, RELT, RETN, RGS18, RHOH
RNF125, ROGDI, RPS24, RSPO1, RTP3, RUNX1, RXFP2, S1PR4, SCAMP5, SERPINB10, SERPINB12, SH3BP5, SIGLEC1, SIGLEC10, SIGLEC12, SIGLEC14, SIGLEC16, SIGLEC5, SIGLEC9, SLAMF7, SLAMF8, SLC17A2, SLC22A16, SLC22A4, SLC27A4, SLC28A3, SLC29A3, SLC29A4, SLC37A1, SLC46A2, SLC7A5, SMAD6, SMAP1, SMIM1, SMIM11, SOST, SPDYA, SPI1, SPIC, SPTLC3, SRPX2, SSBP3, ST13P4, STK33, STMN1, SVIL, SYTL1, TAC4, TBC1D23, TFEC
TINAGL1, TLR2, TMEM9, TMUB1, TNFAIP8, TNFRSF11B, TNFRSF21, TNFSF11, TNFSF12, TNFSF13B, TNIP3, TNK1, TOPORS, TP53, TREX2, TRIB1, TRIB3, TRPM2, TYROBP, UBASH3A, UBE2V1, UHRF1, ULBP1, UNC45A, VAV3, VEGFC, VPREB3, VSIR, WNT16, WWP1, XG, XKRX, XPO7, XPR1, YES1, ZBP1, ZBTB16, ZFYVE26, ZNF253, ZNF521